A biochemical reaction

## Equation
2-Hexaprenyl-3-methyl-5-hydroxy-6-methoxy-1,4-benzoquinone + S-Adenosyl-L-methionine <=> Ubiquinone-6 + S-Adenosyl-L-homocysteine

## Pathways
- rn00130
- Ubiquinone and other terpenoid-quinone biosynthesis
- rn01110
- Biosynthesis of secondary metabolites

This reaction is S-adenosyl-L-methionine:2-hexaprenyl-3-methyl-5-hydroxy-6-methoxy-1,4-benzoquinone 3-O-methyltransferase.
KEGG reaction R02175

## Enzymes
- 3-demethylubiquinol 3-O-methyltransferase (EC 2.1.1.64)

## Orthologs
- polyprenyldihydroxybenzoate methyltransferase / 3-demethylubiquinol 3-O-methyltransferase (COQ3, K00591): human COQ3; budding yeast COQ3; Arabidopsis COQ3

## Cross-references
- RHEA: 44403
